Organism: Clostridium botulinum (strain Hall / ATCC 3502 / NCTC 13319 / Type A)

Sub-pathway: D-fructose 6-phosphate from N-acetylneuraminate
Step 5 of 5: Glucosamine-6-phosphate deaminase, gene nagB (CBO2833), UniProt A5I5R9, EC 3.5.99.6
  alpha-D-glucosamine 6-phosphate + H2O = beta-D-fructose 6-phosphate + NH4(+) [RHEA:12172]
  Evidence for the pathway: by sequence model

Pathway: N-acetylneuraminate degradation (amino-sugar metabolism) in Clostridium botulinum (strain Hall / ATCC 3502 / NCTC 13319 / Type A).
